Sh3gl3 (MGI:MGI:700011)
GO-CAM causal activity model. Organism: Mus musculus.

Annotated activities:
- Sh3gl3 has protein binding; input Mta1 [physical interaction: PMID 15978591]
Other statements:
- Sh3gl3 (located in cytoplasm) [direct assay: PMID 15978591]